Macrophage fatty acid metabolic disorder potentiates MSU crystal-induced inflammation
Fatty acid metabolism in gouty arthritis: mechanisms to therapeutic targeting. Xueping Zhao, et al. Front Immunol. 2025;16(NA). PMC12571667, F2

Macrophage fatty acid metabolic disorder potentiates MSU crystal-induced inflammation. [Created with BioGDP.com (244)] NLRP3, Nucleotide-binding oligomerization domain-like receptor family, pyrin domain-containing 3; ASC, adaptor protein apoptosis-related cyclin-like protein; FAO, Fatty acid oxidation; CPT1,2, Carnitine palmitoyltransferase 1,2; Irg1, Immune-responsive gene 1; MyD88, Myeloid differentiation primary response 88; I-κB, inhibitor of nuclear factor kappa-B; MD2, Myeloid differentiation factor 2;AMPK, adenosine 5′-monophosphate-activated protein kinase; NF-κB, Nuclear factor kappaB; FASN, Fatty Acid Synthase; (1) FFA promotes Pro-IL-1β, TNF-α, and NLRP3 transcription via FAO, FFA/TLRs; (2) FFA synergizes with MSU crystals to activate NLRP3 inflammatory vesicles via AMPK/ROS/NLRP3, lysosomal instability/NLRP3 pathways, promotes IL-1β release, and promotes macrophage M2 polarization.3.2 Disorders of fatty acid metabolism: promotion of neutrophil recruitment

Candidate Homo sapiens genes, from OCR of the figure and alias matching: TLR4, TLR2, MYD88, CPT2, FASN, MROS, IRAK4, NLRP3, NEK7
